MNXR175103: xenobiotic-transporting ATPase

Reaction: H(+) (MNXM1) [side 1] + ADP (MNXM40333) [side 1] + nebramycin 5' (MNXM64297) [side 2] + phosphate (MNXM9) [side 1] = ATP (MNXM3) [side 1] + nebramycin 5' (MNXM64297) [side 1] + H2O (WATER) [side 1]
Mass and charge balanced. Transport between compartments.
Compounds:
- H(+) (MNXM1; mnx:PROTON), H, charge 1, SMILES [H+]
- ADP (MNXM40333; chebi:456216), C10H12N5O10P2, charge -3, SMILES NC1=NC=NC2=C1N=CN2[C@@H]1O[C@H](COP(=O)([O-])OP(=O)([O-])[O-])[C@@H](O)[C@H]1O
- nebramycin 5' (MNXM64297; chebi:73679), C19H43N6O10, charge 5, SMILES NC(=O)OC[C@H]1O[C@H](O[C@@H]2[C@@H](O)[C@H](O[C@H]3O[C@H](C[NH3+])[C@@H](O)C[C@H]3[NH3+])[C@@H]([NH3+])C[C@H]2[NH3+])[C@H](O)[C@@H]([NH3+])[C@@H]1O
- phosphate (MNXM9; chebi:43474), HO4P, charge -2, SMILES [H]OP(=O)([O-])[O-]
- ATP (MNXM3; chebi:30616), C10H12N5O13P3, charge -4, SMILES NC1=NC=NC2=C1N=CN2[C@@H]1O[C@H](COP(=O)([O-])OP(=O)([O-])OP(=O)([O-])[O-])[C@@H](O)[C@H]1O
- H2O (WATER; mnx:WATER), H2O, charge 0, SMILES [H]O[H]
EC numbers: 3.6.3.44 (Transferred entry: 7.6.2.2)

The same reaction in each source database:
- ModelSEED rxn18801 (xenobiotic-transporting ATPase; 3.6.3.44-RXN.ce.metaexp.CPD-14158_CPD-14158; ATP phosphohydrolase (steroid-exporting); ATP phosphohydrolase (xenobiotic-exporting); MDR protein; P-glycoprotein; PDR protein; multidrug-resistance protein; pleiotropic-drug-resistance protein; steroid-transporting ATPase): H2O [inside] + ATP [inside] + Nebramycin factor 5' [inside] = ADP [inside] + Phosphate [inside] + H+ [inside] + Nebramycin factor 5' [outside]
